The Squaramide/ortho-Phenylene bis-Urea-Anion Transporter (S/oPbU-AT) Family (TC 2.B.88)
============================================================

Transporter Classification Database family. Class 2: Electrochemical Potential-driven Transporters; subclass 2.B: Nonribosomally synthesized porters.

The Squaramide/ortho-Phenylene bis-Urea-Anion Transporter (S/oPbU-AT) Family

Howe and Gale 2019 have explored the use of fatty acids to fuel chloride transport in vesicles. Upon addition of fatty acids such as oleic acid to a suspension of POPC vesicles, the fatty acid incorporates into the lipid bilayer. The carboxylic head group is able to diffuse across the bilayer, and so about 50% of the fatty acid diffuses across to the interior leaflet of the bilayer. Once there, some will deprotonate, and as the volume encapsulated by the vesicles is much smaller than the bulk solution, this results in a pH gradient (pHin < pHout). This electrochemical H+ gradient was harnessed by anionophores to drive HCl co-transport out of the vesicles using transporters such as 47 and 48 (see figure below), which are capable of transporting both protons and chloride, thus creating a chloride gradient. Additional pulses of fatty acid could be added to re-establish the pH gradient once it had dissipated, allowing further transport of chloride against the chloride gradient up to [Clin] = 65 mM with [Clout] = 100 mM. Adding fatty acid was 1400 times more efficient than using an external fuel such as NaOH to generate the same chloride gradient, illustrating the efficiency of using fatty acids as a fuel for transmembrane anion transport (Davis et al. 2020).

The combination of peptidometric oligoureas with α-helical peptides led to the formation of helical structures stabilized by a network of H-bonds. The designed molecules adopted well-defined helical structures that oligomerized into octameric transmembrane pores with anion transport activity by an antiport mechanism (X/OH) with the following selectivity: Cl > NO3-> Br > SCN > I > AcO > F. Due to their versatility and accessibility, peptides have also been applied as scaffolds for the arrangement of different molecular domains in supramolecular ion channels (Pérez-Pérez et al. 2025).

Squaramide 47 and ortho-phenylene bis-urea 48.